Organism: Escherichia coli K-12 MG1655
Source: RegulonDB 14.5
Location: 864380-866364, reverse strand
Promoter sequences: the transcription start is the capital letter

Genes in order:
1. moeA (b0827): molybdopterin molybdotransferase
2. moeB (b0826): molybdopterin synthase adenylyltransferase

Transcription units:
- moeA, moeB, from promoter moeAp (sigma70), start -30 from moeA, sequence acccagcgctacgcccgaggtggcatacagtctgtggcgtttttctgacataataggcaaAttcgattttgcctccgcagg; activated by NsrR, NarL-phosphorylated, ArcA-phosphorylated; repressed by FNR. Unrated evidence.

Operon: moeAB
